Pathway: L-histidine biosynthesis
Organism: Mycolicibacterium smegmatis (Mycobacterium smegmatis)

Class: Amino-acid biosynthesis

Sub-pathway: L-histidine from 5-phospho-alpha-D-ribose 1-diphosphate
Step 7 of 9: Histidinol-phosphate aminotransferase, gene hisC, UniProt P28735, EC 2.6.1.9
  L-histidinol phosphate + 2-oxoglutarate = 3-(imidazol-4-yl)-2-oxopropyl phosphate + L-glutamate [RHEA:23744]
  Cofactors: pyridoxal 5'-phosphate
Step 9 of 9: Histidinol dehydrogenase, gene hisD, UniProt P28736, EC 1.1.1.23
  L-histidinol + 2 NAD(+) + H2O = L-histidine + 2 NADH + 3 H(+) [RHEA:20641]
  Cofactors: Zn(2+)
  Function: Catalyzes the sequential NAD-dependent oxidations of L-histidinol to L-histidinaldehyde and then to L-histidine.
